A KEGG ortholog group

## Reactions catalysed
  ATP + N-Methylhydantoin + 2 H2O <=> ADP + Orthophosphate + N-Carbamoylsarcosine (R03187)

## Pathways
  Arginine and proline metabolism (map00330)
  Metabolic pathways (map01100)

## Functional classification
  Enzymes > 3. Hydrolases > 3.5  Acting on carbon-nitrogen bonds, other than peptide bonds > 3.5.2  In cyclic amides > 3.5.2.14  N-methylhydantoinase (ATP-hydrolysing)

This ortholog is N-methylhydantoinase A.
KEGG ortholog K01473
Symbol: hyuA
EC: 3.5.2.14

## Cross-references
  COG: COG0145
  GO: 0047423

## References
  Watabe K et al. Cloning and sequencing of the genes involved in the conversion of 5-substituted hydantoins to the corresponding L-amino acids from the native plasmid of  Pseudomonas sp. strain NS671. J Bacteriol 174:962-9 (1992) PMID:1732229
